UBL5: innate immunity interactions
Curated in InnateDB. Organism: Homo sapiens.

- BMI1 interacts with UBL5 (physical association). coimmunoprecipitation, epithelial cell, prostate gland, PMID 24457600; affinity chromatography technology, PMID 24457600